MNXR198479: homocitrate synthase

Reaction: acetyl-CoA + 2-oxoglutarate + 2 H(+) + H2O = homocitric acid + CoA
Mass and charge balanced.
Compounds:
- acetyl-CoA (MNXM1104266; chebi:57288), C23H34N7O17P3S, charge -4, SMILES CC(=O)SCCNC(=O)CCNC(=O)[C@H](O)C(C)(C)COP(=O)([O-])OP(=O)([O-])OC[C@H]1O[C@@H](N2C=NC3=C2N=CN=C3N)[C@H](O)[C@@H]1OP(=O)([O-])[O-]
- 2-oxoglutarate (MNXM1368744; chebi:16810), C5H4O5, charge -2, SMILES O=C([O-])CCC(=O)C(=O)[O-]
- H(+) (MNXM1; mnx:PROTON), H, charge 1, SMILES [H+]
- H2O (WATER; mnx:WATER), H2O, charge 0, SMILES [H]O[H]
- homocitric acid (MNXM1363996; chebi:17852), C7H10O7, charge 0, SMILES O=C(O)CCC(O)(CC(=O)O)C(=O)O
- CoA (MNXM727276; chebi:57287), C21H32N7O16P3S, charge -4, SMILES CC(C)(COP(=O)([O-])OP(=O)([O-])OC[C@H]1O[C@@H](N2C=NC3=C2N=CN=C3N)[C@H](O)[C@@H]1OP(=O)([O-])[O-])[C@@H](O)C(=O)NCCC(=O)NCCS
EC numbers: 2.3.3.14 (homocitrate synthase)

The same reaction in each source database:
- SABIO-RK 532: Coenzyme A + Homocitrate = H2O + Acetyl-CoA + 2-Oxoglutarate
